# C19/C18-Steroid hormone biosynthesis, pregnenolone => androstenedione => estrone
KEGG module M00110
Class: Pathway modules > Lipid metabolism > Sterol biosynthesis

[Reaction steps]
Step 1: Pregnenolone => 17alpha-Hydroxypregnenolone. Pregnenolone + [Reduced NADPH---hemoprotein reductase] + Oxygen <=> 17alpha-Hydroxypregnenolone + [Oxidized NADPH---hemoprotein reductase] + H2O (R03783, EC 1.14.14.19); catalysed by steroid 17alpha-monooxygenase / 17alpha-hydroxyprogesterone deacetylase (CYP17A, K00512). Genes: human CYP17A1.
Step 2: 17alpha-Hydroxypregnenolone => Dehydroepiandrosterone. 17alpha-Hydroxypregnenolone + [Reduced NADPH---hemoprotein reductase] + Oxygen <=> Dehydroepiandrosterone + Acetate + [Oxidized NADPH---hemoprotein reductase] + H2O (R08517, EC 1.14.14.32); catalysed by steroid 17alpha-monooxygenase / 17alpha-hydroxyprogesterone deacetylase (CYP17A, K00512). Genes: human CYP17A1.
Step 3: Dehydroepiandrosterone => Androstenedione. Dehydroepiandrosterone + NAD+ <=> Androstenedione + NADH + H+ (R01837, EC 1.1.1.145, 5.3.3.1); catalysed by 3beta-hydroxy-Delta5-steroid dehydrogenase / steroid Delta-isomerase (HSD3B, K00070). Genes: human HSD3B1, HSD3B2.
Step 4: Androstenedione => 19-Hydroxyandrost-4-ene-3,17-dione. Androstenedione + [Reduced NADPH---hemoprotein reductase] + Oxygen <=> 19-Hydroxyandrost-4-ene-3,17-dione + [Oxidized NADPH---hemoprotein reductase] + H2O (R01840, EC 1.14.14.14); catalysed by aromatase (CYP19A, K07434). Genes: human CYP19A1.
Step 5: 19-Hydroxyandrost-4-ene-3,17-dione => 19-Oxoandrost-4-ene-3,17-dione. 19-Hydroxyandrost-4-ene-3,17-dione + [Reduced NADPH---hemoprotein reductase] + Oxygen <=> 19-Oxoandrost-4-ene-3,17-dione + [Oxidized NADPH---hemoprotein reductase] + 2 H2O (R04759, EC 1.14.14.14); catalysed by aromatase (CYP19A, K07434). Genes: human CYP19A1.
Step 6: 19-Oxoandrost-4-ene-3,17-dione => Estrone. 19-Oxoandrost-4-ene-3,17-dione + Oxygen + [Reduced NADPH---hemoprotein reductase] <=> Estrone + Formate + [Oxidized NADPH---hemoprotein reductase] + H2O (R02351, EC 1.14.14.14); catalysed by aromatase (CYP19A, K07434). Genes: human CYP19A1.

[Required orthologs, block by block]
Step 1: steroid 17alpha-monooxygenase / 17alpha-hydroxyprogesterone deacetylase (CYP17A, K00512)
Step 2: 3beta-hydroxy-Delta5-steroid dehydrogenase / steroid Delta-isomerase (HSD3B, K00070)
Step 3: aromatase (CYP19A, K07434)

[Logical definition]
K00512 K00070 K07434

[Pathways]
- Steroid hormone biosynthesis (map00140)
- Metabolic pathways (map01100)
